3-hydroxybenzo(a)pyrene
Rattus norvegicus, Comparative Toxicogenomics Database, MeSH C021338

Interactions in context:
- UGT1A1 protein results in increased glucuronidation of 3-hydroxybenzo(a)pyrene (PMID 1435739)
